MNXR119525: reaction in the MetaNetX namespace

Reaction: a CpG site (MNXM1101038) + S-adenosyl-L-methionine (MNXM1363767) = a 5-methyl-CpG site (MNXM1101153) + S-adenosyl-L-homocysteine (MNXM1102167) + H(+) (MNXM1)
Mass and charge balanced.
Compounds:
- a CpG site (MNXM1101038; metacycM:CpG-Sites), C19H22N8O16P3*2, charge -3, SMILES [*]OP(=O)([O-])OC[C@H]1O[C@@H](N2C=CC(N)=NC2=O)C[C@@H]1OP(=O)([O-])OC[C@H]1O[C@@H](N2C=NC3=C2N=C(N)NC3=O)C[C@@H]1OP(=O)([O-])O[*]
- S-adenosyl-L-methionine (MNXM1363767; chebi:59789), C15H23N6O5S, charge 1, SMILES C[S+](CC[C@H]([NH3+])C(=O)[O-])C[C@H]1O[C@@H](N2C=NC3=C2N=CN=C3N)[C@H](O)[C@@H]1O
- a 5-methyl-CpG site (MNXM1101153; metacycM:5mCpG-sites), C20H24N8O16P3*2, charge -3, SMILES [*]OP(=O)([O-])OC[C@H]1O[C@@H](N2C=C(C)C(N)=NC2=O)C[C@@H]1OP(=O)([O-])OC[C@H]1O[C@@H](N2C=NC3=C2N=C(N)NC3=O)C[C@@H]1OP(=O)([O-])O[*]
- S-adenosyl-L-homocysteine (MNXM1102167; chebi:57856), C14H20N6O5S, charge 0, SMILES NC1=NC=NC2=C1N=CN2[C@@H]1O[C@H](CSCC[C@H]([NH3+])C(=O)[O-])[C@@H](O)[C@H]1O
- H(+) (MNXM1; mnx:PROTON), H, charge 1, SMILES [H+]
EC numbers: 2.1.1

The same reaction in each source database:
- MetaCyc RXN-15656: S-adenosyl-L-methionine + a CpG site => a 5-methyl-CpG site + S-adenosyl-L-homocysteine + H+
- ModelSEED rxn45943: S-Adenosyl-L-methionine + CpG-Sites = S-Adenosyl-homocysteine + H+ + 5mCpG-sites
